Relations of Homo sapiens L-citrulline zwitterion in HumanCyc, through Pathway Commons
These relations were computed from reaction records, so a cited paper may support only one of the underlying steps.

L-citrulline zwitterion is produced from N(5)-[(hydroxyamino)(imino)methyl]-L-ornithinium(1+); N(omega),N(omega)-dimethyl-L-argininium(1+) [PMID 18171027, 19663506, 21898353, 37296100].